Compound: Tetrachloroethene
KEGG compound C06789
Also called: Perchloroethylene; PCE

## Properties
- Formula: C2Cl4
- Exact mass: 163.8754
- Mol weight: 165.83

## Reactions
- Tetrachloroethene + 2 H+ <=> Trichloroethene + Hydrochloric acid (R05499, EC 1.21.99.5)
- Trichloroethene + Cl- + Acceptor <=> Tetrachloroethene + Reduced acceptor (R05753, EC 1.21.99.5)

## Pathways
- Chloroalkane and chloroalkene degradation (map00625)
- Metabolic pathways (map01100)
- Microbial metabolism in diverse environments (map01120)

## Cross-references
- CAS: 127-18-4
- PubChem: 9009
- NIKKAJI: J3.261A
